(a–c) Fungal-derived resorcyclic acid lactones: (a) hypothemycin and zearalenone; (b) the monocillins; (c) RAD, pochonin A and pochonin D, chlorinated forms of the monocillins that are inhibitors of Hsp90
Spotlight on the microbes that produce heat shock protein 90-targeting antibiotics. Peter W. Piper, et al. Open Biol. 2012 Dec;2(12):120138. PMC3603443, Figure 2

(a–c) Fungal-derived resorcyclic acid lactones: (a) hypothemycin and zearalenone; (b) the monocillins; (c) RAD, pochonin A and pochonin D, chlorinated forms of the monocillins that are inhibitors of Hsp90. (d) A simplified version of the RAD biosynthetic pathway, involving the sequential actions of a reducing polyketide synthase (R-PKS), a non-reducing PKS (NR-PKS), a halogenase and a P450 oxygenase [].
